Pathway figure: Schematic – activation of SIRT1/AMPK pathway by metoprolol is required to inhibit AF induced by chronic OSA
Paper: Metoprolol prevents chronic obstructive sleep apnea-induced atrial fibrillation by inhibiting structural, sympathetic nervous and metabolic remodeling of the atria. Li Sun, et al. Sci Rep. 2017;7:14941. PMC5668297, F8

Caption: Schematic – activation of SIRT1/AMPK pathway by metoprolol is required to inhibit AF induced by chronic OSA. Chronic OSA causes structural, sympathetic nerve and metabolic remodeling of the atria. Metoprolol inhibits sympathetic hyperinnervation, acts as a positive modulator of Sirt1 activity, and initiates an adaptive response. (i) Sirt1/AMPK can act as a potent suppressor of HIF-1α and cause mitochondrial damage; (ii) decreased expression of FAT/CD36 and GLUT4 on the cell membrane was reversed, thus rescuing impaired uptake of glucose and FA; and (iii) metoprolol inhibits atrial apoptosis and fibrosis, perhaps partly through the Sirt1/AMPK pathway.
